Reaction catalysed:
- dTDP-4-dehydro-6-deoxy-alpha-D-glucose = dTDP-3-dehydro-6-deoxy-alpha-D-galactose
Rhea reactions: dTDP-4-dehydro-6-deoxy-alpha-D-glucose = dTDP-3-dehydro-6-deoxy-alpha-D-galactose (RHEA:31835)
Pathways recorded on its proteins:
- Antibiotic biosynthesis (1)

Swiss-Prot proteins (2 in 2 organisms):
- Aneurinibacillus thermoaerophilus: fdtA (Q6T1W8)
- Streptomyces ravidus: ravIM (D1H0I6)

This is EC 5.3.2.3, TDP-4-oxo-6-deoxy-alpha-D-glucose-3,4-oxoisomerase (dTDP-3-dehydro-6-deoxy-alpha-D-galactopyranose-forming).
Other names: dTDP-6-deoxy-hex-4-ulose isomerase; TDP-6-deoxy-hex-4-ulose isomerase
Class: Isomerases (EC 5.-.-.-) > Intramolecular oxidoreductases (EC 5.3.-.-) > Interconverting keto- and enol-groups (EC 5.3.2.-)
Comments:
- The enzyme is involved in the biosynthesis of dTDP-3-acetamido-3,6-dideoxy-alpha-D-galactose.
- Four moieties of alpha-D-rhamnose and two moities of 3-acetamido-3,6-dideoxy-alpha-D-galactose form the repeating unit of the glycan chain in the S-layer of the bacterium Aneurinibacillus thermoaerophilus.
